Reaction: ACTN (MNXM1137655) [side 1] = ACTN (MNXM1137655) [side 2]
Mass and charge balanced. Transport between compartments.

The same reaction in each source database:
- ModelSEED: ACTN [inside] = ACTN [outside]

Names: rll_518

Source identifiers: ModelSEED rxn11319
MetaNetX MNXR136613
